Published model iMA945: Alternate Carbon
Organism: an organism that the file does not name
1 reaction.
The model file names no subsystems; reactions are grouped by the subsystem or pathway that their identifiers have in BiGG, VMH, KEGG or MetaCyc, so a group may be only a fragment of its pathway.

1. aconitate isomerase (spontaneous) (ACONIs), EC 5.3.3.7
   acon-T ⇌ acon-C  (cytoplasm)